RHEA:83875: L-homocysteine + ATP = L-homocysteine thiolactone + AMP + diphosphate

Participants:
- L-homocysteine [L-homocysteine zwitterion]: CHEBI:58199; formula C4H9NO2S, charge 0; SMILES [NH3+][C@@H](CCS)C(=O)[O-]
- ATP [ATP(4−)]: CHEBI:30616; formula C10H12N5O13P3, charge -4; SMILES Nc1ncnc2c1ncn2[C@@H]1O[C@H](COP(=O)([O-])OP(=O)([O-])OP(=O)([O-])[O-])[C@@H](O)[C@H]1O
- L-homocysteine thiolactone [L-homocysteine thiolactone(1+)]: CHEBI:233452; formula C4H8NOS, charge 1; SMILES [NH3+][C@H]1CCSC1=O
- AMP [adenosine 5'-monophosphate(2−)]: CHEBI:456215; formula C10H12N5O7P, charge -2; SMILES Nc1ncnc2c1ncn2[C@@H]1O[C@H](COP(=O)([O-])[O-])[C@@H](O)[C@H]1O
- diphosphate [diphosphate(3−)]: CHEBI:33019; formula HO7P2, charge -3; SMILES O=P([O-])([O-])OP(=O)([O-])O
Reaction SMILES (left to right): [NH3+][C@@H](CCS)C(=O)[O-].NC1=NC=NC2=C1N=CN2[C@@H]1O[C@H](COP(=O)([O-])OP(=O)([O-])OP(=O)([O-])[O-])[C@@H](O)[C@H]1O>>[NH3+][C@H]1CCSC1=O.NC1=NC=NC2=C1N=CN2[C@@H]1O[C@H](COP(=O)([O-])[O-])[C@@H](O)[C@H]1O.O=P([O-])([O-])OP(=O)([O-])O
Status: approved, chemically balanced.
Cross-references: EcoCyc RXN-23924; MetaCyc RXN-23924
Comment: Multi-step reaction: RHEA:83879 and RHEA:83883

Enzymes curated in Swiss-Prot (6 proteins, 6 organisms):
- Cricetulus griseus (Chinese hamster) (Cricetulus barabensis griseus): Mars1, Methionine--tRNA ligase, cytoplasmic (A0A9J7F5X6; physiological direction left-to-right; experimental; PMID:8425610)
- Escherichia coli (strain K12): metG, Methionine--tRNA ligase (P00959; physiological direction left-to-right; experimental; PMID:2191291, PMID:7024910)
- Bos taurus (Bovine): MARS1, Methionine--tRNA ligase, cytoplasmic (Q2T9L8; physiological direction left-to-right; by similarity)
- Homo sapiens (Human): MARS1, Methionine--tRNA ligase, cytoplasmic (P56192; physiological direction left-to-right; by similarity)
- Mus musculus (Mouse): Mars1, Methionine--tRNA ligase, cytoplasmic (Q68FL6; physiological direction left-to-right; by similarity)
- Xenopus laevis (African clawed frog): mars1, Methionine--tRNA ligase, cytoplasmic (Q6PF21; physiological direction left-to-right; by similarity)

Literature: PMID:8425610, PMID:7024910
